Organism: Apiospora arundinis ZSDS1-F3

Genes, in cluster order
- alt1' (XAG95050.1; 526 aa, -): cytochrome P450 monooxygenase Alt1'
- alt5' (XAG95051.1; 2536 aa, -): polyketide synthase Alt5'
- alt4' (XAG95052.1; 477 aa, -): FAD-linked oxidoreductase Alt4'
- alt2' (XAG95053.1; 550 aa, -): cytochrome P450 monooxygenase Alt2'
- alt3' (XAG95054.1; 515 aa, +): cytochrome P450 monooxygenase Alt3'

References: PMID 38687877

The cluster makes alternapyrones (FunBGCs FBGC00744).